Enzyme: TAF2
Organism: Homo sapiens
Modification: acetylation
Protein name: Transcription initiation factor TFIID subunit 2

Substrates and sites (the sources may list a subunit or partner of the modifying enzyme):
- H3-3B: Lys10 [SIGNOR; PMID 34811519]; Lys15 [SIGNOR; PMID 34811519]
- H3-4: Lys10 [SIGNOR; PMID 34811519]; Lys15 [SIGNOR; PMID 34811519]
- H3-5: Lys10 [SIGNOR; PMID 34811519]; Lys15 [SIGNOR; PMID 34811519]
- H3-7: Lys10 [SIGNOR; PMID 34811519]; Lys15 [SIGNOR; PMID 34811519]
- H3C13: Lys10 [SIGNOR; PMID 34811519]; Lys15 [SIGNOR; PMID 34811519]
- H3C3: Lys10 [SIGNOR; PMID 34811519]; Lys15 [SIGNOR; PMID 34811519]
- H3Y1: Lys10 [SIGNOR; PMID 34811519]
- H3Y2: Lys10 [SIGNOR; PMID 34811519]